Organism: Homo sapiens

Regulation collected from pathway and interaction resources:
1. Signalling regulators without a cited paper, each acts on [this gene product]: LGALS3BP [Fantom5, STRING, iTALK]
2. AR (Androgen receptor) regulates transcription of [this gene product] [HTRIdb; PMID 20610535]
3. ESR2 (Estrogen receptor beta) induces transcription of [this gene product] [HTRI, HTRIdb, DoRothEA confidence D; PMID 19376833]
4. Binding partners, no direction known: CD82 [HPRD, Lit-BM-17, SPIKE; PMID 15205336, 17145710]; DVL1 [HPRD, SPIKE, Wang; PMID 15456783, 16204073]; DVL2 [HINT, HPRD, SPIKE, Wang; PMID 15456783, 33961781]; DVL3 [HINT, HPRD, SPIKE, Wang; PMID 15456783, 33961781]; PTPN3 [HINT, IntAct; PMID 27880917, 28330616]

Intercellular roles and location: plasma membrane, receptor, transmembrane

Target: VANGL1
Identifier: Q8TAA9
Protein name: Vang-like protein 1